3-(3,4-Dichlorophenyl)-1-hydroxy-1-methylurea
KEGG compound C15250
Also called: Hydroxylinuron

[Properties]
- Formula: C8H8Cl2N2O2
- Exact mass: 233.9963
- Mol weight: 235.06

[Cross-references]
- PubChem: 17396247
- ChEBI: 79752
- NIKKAJI: J2.791.429B
